alpha-pinene (part 6 of 25)
Homo sapiens, Comparative Toxicogenomics Database, MeSH C005451

- [Air Pollutants results in increased abundance of [Acrolein co-treated with methacrylaldehyde co-treated with alpha-pinene co-treated with Ozone]] which results in increased oxidation of CXXC1 mRNA (PMID 32699268)
- [Acrolein co-treated with methacrylaldehyde co-treated with alpha-pinene co-treated with Ozone] results in decreased expression of CYB561D1 mRNA (PMID 32699268)
- [Air Pollutants results in increased abundance of [Acrolein co-treated with methacrylaldehyde co-treated with alpha-pinene co-treated with Ozone]] which results in decreased expression of CYB561D1 mRNA (PMID 32699268)
- [Acrolein co-treated with methacrylaldehyde co-treated with alpha-pinene co-treated with Ozone] results in increased expression of CYB5B mRNA (PMID 32699268)
- [Air Pollutants results in increased abundance of [Acrolein co-treated with methacrylaldehyde co-treated with alpha-pinene co-treated with Ozone]] which results in increased expression of CYB5B mRNA (PMID 32699268)
- [Acrolein co-treated with methacrylaldehyde co-treated with alpha-pinene co-treated with Ozone] results in increased oxidation of CYB5D1 mRNA (PMID 32699268)
- [Air Pollutants results in increased abundance of [Acrolein co-treated with methacrylaldehyde co-treated with alpha-pinene co-treated with Ozone]] which results in increased oxidation of CYB5D1 mRNA (PMID 32699268)
- [Acrolein co-treated with methacrylaldehyde co-treated with alpha-pinene co-treated with Ozone] results in increased oxidation of CYP1A1 mRNA (PMID 32699268)
- [Air Pollutants results in increased abundance of [Acrolein co-treated with methacrylaldehyde co-treated with alpha-pinene co-treated with Ozone]] which results in increased oxidation of CYP1A1 mRNA (PMID 32699268)
- [Acrolein co-treated with methacrylaldehyde co-treated with alpha-pinene co-treated with Ozone] results in increased oxidation of CYP4B1 mRNA (PMID 32699268)
- [Air Pollutants results in increased abundance of [Acrolein co-treated with methacrylaldehyde co-treated with alpha-pinene co-treated with Ozone]] which results in increased oxidation of CYP4B1 mRNA (PMID 32699268)
- [Acrolein co-treated with methacrylaldehyde co-treated with alpha-pinene co-treated with Ozone] results in increased oxidation of CYTH1 mRNA (PMID 32699268)
- [Air Pollutants results in increased abundance of [Acrolein co-treated with methacrylaldehyde co-treated with alpha-pinene co-treated with Ozone]] which results in increased oxidation of CYTH1 mRNA (PMID 32699268)
- [Acrolein co-treated with methacrylaldehyde co-treated with alpha-pinene co-treated with Ozone] results in decreased expression of CYTOR mRNA (PMID 32699268)
- [Air Pollutants results in increased abundance of [Acrolein co-treated with methacrylaldehyde co-treated with alpha-pinene co-treated with Ozone]] which results in decreased expression of CYTOR mRNA (PMID 32699268)
- [Acrolein co-treated with methacrylaldehyde co-treated with alpha-pinene co-treated with Ozone] results in decreased expression of DAG1 mRNA (PMID 32699268)
- [Air Pollutants results in increased abundance of [Acrolein co-treated with methacrylaldehyde co-treated with alpha-pinene co-treated with Ozone]] which results in decreased expression of DAG1 mRNA (PMID 32699268)
- [Acrolein co-treated with methacrylaldehyde co-treated with alpha-pinene co-treated with Ozone] results in increased oxidation of DARS1 mRNA (PMID 32699268)
- [Air Pollutants results in increased abundance of [Acrolein co-treated with methacrylaldehyde co-treated with alpha-pinene co-treated with Ozone]] which results in increased oxidation of DARS1 mRNA (PMID 32699268)
- [Acrolein co-treated with methacrylaldehyde co-treated with alpha-pinene co-treated with Ozone] affects the expression of DARS2 mRNA (PMID 32699268)
- [Air Pollutants results in increased abundance of [Acrolein co-treated with methacrylaldehyde co-treated with alpha-pinene co-treated with Ozone]] which affects the expression of DARS2 mRNA (PMID 32699268)
- [Acrolein co-treated with methacrylaldehyde co-treated with alpha-pinene co-treated with Ozone] results in increased oxidation of DAXX mRNA (PMID 32699268)
- [Air Pollutants results in increased abundance of [Acrolein co-treated with methacrylaldehyde co-treated with alpha-pinene co-treated with Ozone]] which results in increased oxidation of DAXX mRNA (PMID 32699268)
- [Acrolein co-treated with methacrylaldehyde co-treated with alpha-pinene co-treated with Ozone] results in increased oxidation of DBF4 mRNA (PMID 32699268)
- [Air Pollutants results in increased abundance of [Acrolein co-treated with methacrylaldehyde co-treated with alpha-pinene co-treated with Ozone]] which results in increased oxidation of DBF4 mRNA (PMID 32699268)
- [Acrolein co-treated with methacrylaldehyde co-treated with alpha-pinene co-treated with Ozone] results in decreased expression of DCAF11 mRNA (PMID 32699268)
- [Air Pollutants results in increased abundance of [Acrolein co-treated with methacrylaldehyde co-treated with alpha-pinene co-treated with Ozone]] which results in decreased expression of DCAF11 mRNA (PMID 32699268)
- [Acrolein co-treated with methacrylaldehyde co-treated with alpha-pinene co-treated with Ozone] results in increased oxidation of DCAF12 mRNA (PMID 32699268)
- [Air Pollutants results in increased abundance of [Acrolein co-treated with methacrylaldehyde co-treated with alpha-pinene co-treated with Ozone]] which results in increased oxidation of DCAF12 mRNA (PMID 32699268)
- [Acrolein co-treated with methacrylaldehyde co-treated with alpha-pinene co-treated with Ozone] results in decreased expression of DCAF13 mRNA (PMID 32699268)
- [Air Pollutants results in increased abundance of [Acrolein co-treated with methacrylaldehyde co-treated with alpha-pinene co-treated with Ozone]] which results in decreased expression of DCAF13 mRNA (PMID 32699268)
- [Acrolein co-treated with methacrylaldehyde co-treated with alpha-pinene co-treated with Ozone] results in decreased expression of DCAKD mRNA (PMID 32699268)
- [Air Pollutants results in increased abundance of [Acrolein co-treated with methacrylaldehyde co-treated with alpha-pinene co-treated with Ozone]] which results in decreased expression of DCAKD mRNA (PMID 32699268)
- [Acrolein co-treated with methacrylaldehyde co-treated with alpha-pinene co-treated with Ozone] results in increased oxidation of DCK mRNA (PMID 32699268)
- [Air Pollutants results in increased abundance of [Acrolein co-treated with methacrylaldehyde co-treated with alpha-pinene co-treated with Ozone]] which results in increased oxidation of DCK mRNA (PMID 32699268)
- [Acrolein co-treated with methacrylaldehyde co-treated with alpha-pinene co-treated with Ozone] results in increased oxidation of DCTD mRNA (PMID 32699268)
- [Air Pollutants results in increased abundance of [Acrolein co-treated with methacrylaldehyde co-treated with alpha-pinene co-treated with Ozone]] which results in increased oxidation of DCTD mRNA (PMID 32699268)
- [Acrolein co-treated with methacrylaldehyde co-treated with alpha-pinene co-treated with Ozone] results in increased oxidation of DCTN1 mRNA (PMID 32699268)
- [Air Pollutants results in increased abundance of [Acrolein co-treated with methacrylaldehyde co-treated with alpha-pinene co-treated with Ozone]] which results in increased oxidation of DCTN1 mRNA (PMID 32699268)
- [Acrolein co-treated with methacrylaldehyde co-treated with alpha-pinene co-treated with Ozone] results in increased oxidation of DCTN2 mRNA (PMID 32699268)
- [Air Pollutants results in increased abundance of [Acrolein co-treated with methacrylaldehyde co-treated with alpha-pinene co-treated with Ozone]] which results in increased oxidation of DCTN2 mRNA (PMID 32699268)
- [Acrolein co-treated with methacrylaldehyde co-treated with alpha-pinene co-treated with Ozone] results in decreased expression of and results in increased oxidation of DCUN1D5 mRNA (PMID 32699268)
- [Air Pollutants results in increased abundance of [Acrolein co-treated with methacrylaldehyde co-treated with alpha-pinene co-treated with Ozone]] which results in decreased expression of and results in increased oxidation of DCUN1D5 mRNA (PMID 32699268)
- [Acrolein co-treated with methacrylaldehyde co-treated with alpha-pinene co-treated with Ozone] results in increased expression of DDIAS mRNA (PMID 32699268)
- [Air Pollutants results in increased abundance of [Acrolein co-treated with methacrylaldehyde co-treated with alpha-pinene co-treated with Ozone]] which results in increased expression of DDIAS mRNA (PMID 32699268)
- [Acrolein co-treated with methacrylaldehyde co-treated with alpha-pinene co-treated with Ozone] results in increased expression of DDOST mRNA (PMID 32699268)
- [Air Pollutants results in increased abundance of [Acrolein co-treated with methacrylaldehyde co-treated with alpha-pinene co-treated with Ozone]] which results in increased expression of DDOST mRNA (PMID 32699268)
- [Acrolein co-treated with methacrylaldehyde co-treated with alpha-pinene co-treated with Ozone] results in increased expression of DDX10 mRNA (PMID 32699268)
- [Air Pollutants results in increased abundance of [Acrolein co-treated with methacrylaldehyde co-treated with alpha-pinene co-treated with Ozone]] which results in increased expression of DDX10 mRNA (PMID 32699268)
- [Acrolein co-treated with methacrylaldehyde co-treated with alpha-pinene co-treated with Ozone] results in decreased expression of and results in increased oxidation of DDX17 mRNA (PMID 32699268)
- [Air Pollutants results in increased abundance of [Acrolein co-treated with methacrylaldehyde co-treated with alpha-pinene co-treated with Ozone]] which results in decreased expression of and results in increased oxidation of DDX17 mRNA (PMID 32699268)
- [Acrolein co-treated with methacrylaldehyde co-treated with alpha-pinene co-treated with Ozone] results in increased oxidation of DDX23 mRNA (PMID 32699268)
- [Air Pollutants results in increased abundance of [Acrolein co-treated with methacrylaldehyde co-treated with alpha-pinene co-treated with Ozone]] which results in increased oxidation of DDX23 mRNA (PMID 32699268)
- [Acrolein co-treated with methacrylaldehyde co-treated with alpha-pinene co-treated with Ozone] affects the expression of and affects the oxidation of DDX3X mRNA (PMID 32699268)
- [Air Pollutants results in increased abundance of [Acrolein co-treated with methacrylaldehyde co-treated with alpha-pinene co-treated with Ozone]] which affects the expression of and affects the oxidation of DDX3X mRNA (PMID 32699268)
- [Acrolein co-treated with methacrylaldehyde co-treated with alpha-pinene co-treated with Ozone] results in increased oxidation of DDX41 mRNA (PMID 32699268)
- [Air Pollutants results in increased abundance of [Acrolein co-treated with methacrylaldehyde co-treated with alpha-pinene co-treated with Ozone]] which results in increased oxidation of DDX41 mRNA (PMID 32699268)
- [Acrolein co-treated with methacrylaldehyde co-treated with alpha-pinene co-treated with Ozone] results in increased oxidation of DDX42 mRNA (PMID 32699268)
- [Air Pollutants results in increased abundance of [Acrolein co-treated with methacrylaldehyde co-treated with alpha-pinene co-treated with Ozone]] which results in increased oxidation of DDX42 mRNA (PMID 32699268)
- [Acrolein co-treated with methacrylaldehyde co-treated with alpha-pinene co-treated with Ozone] results in increased oxidation of DDX46 mRNA (PMID 32699268)
- [Air Pollutants results in increased abundance of [Acrolein co-treated with methacrylaldehyde co-treated with alpha-pinene co-treated with Ozone]] which results in increased oxidation of DDX46 mRNA (PMID 32699268)
- [Acrolein co-treated with methacrylaldehyde co-treated with alpha-pinene co-treated with Ozone] affects the expression of and affects the oxidation of DDX5 mRNA (PMID 32699268)
- [Air Pollutants results in increased abundance of [Acrolein co-treated with methacrylaldehyde co-treated with alpha-pinene co-treated with Ozone]] which affects the expression of and affects the oxidation of DDX5 mRNA (PMID 32699268)
- [Acrolein co-treated with methacrylaldehyde co-treated with alpha-pinene co-treated with Ozone] results in increased oxidation of DDX55 mRNA (PMID 32699268)
- [Air Pollutants results in increased abundance of [Acrolein co-treated with methacrylaldehyde co-treated with alpha-pinene co-treated with Ozone]] which results in increased oxidation of DDX55 mRNA (PMID 32699268)
- [Acrolein co-treated with methacrylaldehyde co-treated with alpha-pinene co-treated with Ozone] results in increased oxidation of DDX56 mRNA (PMID 32699268)
- [Air Pollutants results in increased abundance of [Acrolein co-treated with methacrylaldehyde co-treated with alpha-pinene co-treated with Ozone]] which results in increased oxidation of DDX56 mRNA (PMID 32699268)
- [Acrolein co-treated with methacrylaldehyde co-treated with alpha-pinene co-treated with Ozone] results in increased oxidation of DENND3 mRNA (PMID 32699268)
- [Air Pollutants results in increased abundance of [Acrolein co-treated with methacrylaldehyde co-treated with alpha-pinene co-treated with Ozone]] which results in increased oxidation of DENND3 mRNA (PMID 32699268)
- [Acrolein co-treated with methacrylaldehyde co-treated with alpha-pinene co-treated with Ozone] results in decreased expression of DET1 mRNA (PMID 32699268)
- [Air Pollutants results in increased abundance of [Acrolein co-treated with methacrylaldehyde co-treated with alpha-pinene co-treated with Ozone]] which results in decreased expression of DET1 mRNA (PMID 32699268)
- [Acrolein co-treated with methacrylaldehyde co-treated with alpha-pinene co-treated with Ozone] results in decreased expression of DEXI mRNA (PMID 32699268)
- [Air Pollutants results in increased abundance of [Acrolein co-treated with methacrylaldehyde co-treated with alpha-pinene co-treated with Ozone]] which results in decreased expression of DEXI mRNA (PMID 32699268)
- [Acrolein co-treated with methacrylaldehyde co-treated with alpha-pinene co-treated with Ozone] results in increased oxidation of DGCR8 mRNA (PMID 32699268)
- [Air Pollutants results in increased abundance of [Acrolein co-treated with methacrylaldehyde co-treated with alpha-pinene co-treated with Ozone]] which results in increased oxidation of DGCR8 mRNA (PMID 32699268)
- [Acrolein co-treated with methacrylaldehyde co-treated with alpha-pinene co-treated with Ozone] results in increased oxidation of DGKA mRNA (PMID 32699268)
- [Air Pollutants results in increased abundance of [Acrolein co-treated with methacrylaldehyde co-treated with alpha-pinene co-treated with Ozone]] which results in increased oxidation of DGKA mRNA (PMID 32699268)
- [Acrolein co-treated with methacrylaldehyde co-treated with alpha-pinene co-treated with Ozone] results in decreased expression of DGKH mRNA (PMID 32699268)
- [Air Pollutants results in increased abundance of [Acrolein co-treated with methacrylaldehyde co-treated with alpha-pinene co-treated with Ozone]] which results in decreased expression of DGKH mRNA (PMID 32699268)
- [Acrolein co-treated with methacrylaldehyde co-treated with alpha-pinene co-treated with Ozone] results in decreased expression of and results in increased oxidation of DGLUCY mRNA (PMID 32699268)
- [Air Pollutants results in increased abundance of [Acrolein co-treated with methacrylaldehyde co-treated with alpha-pinene co-treated with Ozone]] which results in decreased expression of and results in increased oxidation of DGLUCY mRNA (PMID 32699268)
- [Acrolein co-treated with methacrylaldehyde co-treated with alpha-pinene co-treated with Ozone] results in increased oxidation of DHCR24 mRNA (PMID 32699268)
- [Air Pollutants results in increased abundance of [Acrolein co-treated with methacrylaldehyde co-treated with alpha-pinene co-treated with Ozone]] which results in increased oxidation of DHCR24 mRNA (PMID 32699268)
- [Acrolein co-treated with methacrylaldehyde co-treated with alpha-pinene co-treated with Ozone] results in increased expression of DHPS mRNA (PMID 32699268)
- [Air Pollutants results in increased abundance of [Acrolein co-treated with methacrylaldehyde co-treated with alpha-pinene co-treated with Ozone]] which results in increased expression of DHPS mRNA (PMID 32699268)
- [Acrolein co-treated with methacrylaldehyde co-treated with alpha-pinene co-treated with Ozone] results in increased oxidation of DHX30 mRNA (PMID 32699268)
- [Air Pollutants results in increased abundance of [Acrolein co-treated with methacrylaldehyde co-treated with alpha-pinene co-treated with Ozone]] which results in increased oxidation of DHX30 mRNA (PMID 32699268)
- [Acrolein co-treated with methacrylaldehyde co-treated with alpha-pinene co-treated with Ozone] results in increased oxidation of DHX9 mRNA (PMID 32699268)
- [Air Pollutants results in increased abundance of [Acrolein co-treated with methacrylaldehyde co-treated with alpha-pinene co-treated with Ozone]] which results in increased oxidation of DHX9 mRNA (PMID 32699268)
- [Acrolein co-treated with methacrylaldehyde co-treated with alpha-pinene co-treated with Ozone] results in increased expression of DIS3L2 mRNA (PMID 32699268)
- [Air Pollutants results in increased abundance of [Acrolein co-treated with methacrylaldehyde co-treated with alpha-pinene co-treated with Ozone]] which results in increased expression of DIS3L2 mRNA (PMID 32699268)
- [Acrolein co-treated with methacrylaldehyde co-treated with alpha-pinene co-treated with Ozone] results in increased oxidation of DKK3 mRNA (PMID 32699268)
- [Air Pollutants results in increased abundance of [Acrolein co-treated with methacrylaldehyde co-treated with alpha-pinene co-treated with Ozone]] which results in increased oxidation of DKK3 mRNA (PMID 32699268)
- [Acrolein co-treated with methacrylaldehyde co-treated with alpha-pinene co-treated with Ozone] results in increased oxidation of DLC1 mRNA (PMID 32699268)
- [Air Pollutants results in increased abundance of [Acrolein co-treated with methacrylaldehyde co-treated with alpha-pinene co-treated with Ozone]] which results in increased oxidation of DLC1 mRNA (PMID 32699268)
- [Acrolein co-treated with methacrylaldehyde co-treated with alpha-pinene co-treated with Ozone] results in increased expression of DLD mRNA (PMID 32699268)
- [Air Pollutants results in increased abundance of [Acrolein co-treated with methacrylaldehyde co-treated with alpha-pinene co-treated with Ozone]] which results in increased expression of DLD mRNA (PMID 32699268)
- [Acrolein co-treated with methacrylaldehyde co-treated with alpha-pinene co-treated with Ozone] results in decreased expression of DMBT1 mRNA (PMID 32699268)
- [Air Pollutants results in increased abundance of [Acrolein co-treated with methacrylaldehyde co-treated with alpha-pinene co-treated with Ozone]] which results in decreased expression of DMBT1 mRNA (PMID 32699268)
- [Acrolein co-treated with methacrylaldehyde co-treated with alpha-pinene co-treated with Ozone] results in increased oxidation of DMRTA2 mRNA (PMID 32699268)
- [Air Pollutants results in increased abundance of [Acrolein co-treated with methacrylaldehyde co-treated with alpha-pinene co-treated with Ozone]] which results in increased oxidation of DMRTA2 mRNA (PMID 32699268)
- [Acrolein co-treated with methacrylaldehyde co-treated with alpha-pinene co-treated with Ozone] results in increased oxidation of DNAJA3 mRNA (PMID 32699268)
- [Air Pollutants results in increased abundance of [Acrolein co-treated with methacrylaldehyde co-treated with alpha-pinene co-treated with Ozone]] which results in increased oxidation of DNAJA3 mRNA (PMID 32699268)
- [Acrolein co-treated with methacrylaldehyde co-treated with alpha-pinene co-treated with Ozone] results in increased oxidation of DNAJB1 mRNA (PMID 32699268)
- [Air Pollutants results in increased abundance of [Acrolein co-treated with methacrylaldehyde co-treated with alpha-pinene co-treated with Ozone]] which results in increased oxidation of DNAJB1 mRNA (PMID 32699268)
- [Acrolein co-treated with methacrylaldehyde co-treated with alpha-pinene co-treated with Ozone] results in increased oxidation of DNAJB4 mRNA (PMID 32699268)
- [Air Pollutants results in increased abundance of [Acrolein co-treated with methacrylaldehyde co-treated with alpha-pinene co-treated with Ozone]] which results in increased oxidation of DNAJB4 mRNA (PMID 32699268)
- [Acrolein co-treated with methacrylaldehyde co-treated with alpha-pinene co-treated with Ozone] results in increased oxidation of DNAJB6 mRNA (PMID 32699268)
- [Air Pollutants results in increased abundance of [Acrolein co-treated with methacrylaldehyde co-treated with alpha-pinene co-treated with Ozone]] which results in increased oxidation of DNAJB6 mRNA (PMID 32699268)
- [Acrolein co-treated with methacrylaldehyde co-treated with alpha-pinene co-treated with Ozone] results in increased oxidation of DNAJC13 mRNA (PMID 32699268)
- [Air Pollutants results in increased abundance of [Acrolein co-treated with methacrylaldehyde co-treated with alpha-pinene co-treated with Ozone]] which results in increased oxidation of DNAJC13 mRNA (PMID 32699268)
- [Acrolein co-treated with methacrylaldehyde co-treated with alpha-pinene co-treated with Ozone] results in increased oxidation of DNAJC9-AS1 mRNA (PMID 32699268)
- [Air Pollutants results in increased abundance of [Acrolein co-treated with methacrylaldehyde co-treated with alpha-pinene co-treated with Ozone]] which results in increased oxidation of DNAJC9-AS1 mRNA (PMID 32699268)
- [Acrolein co-treated with methacrylaldehyde co-treated with alpha-pinene co-treated with Ozone] results in decreased expression of DNM1L mRNA (PMID 32699268)
- [Air Pollutants results in increased abundance of [Acrolein co-treated with methacrylaldehyde co-treated with alpha-pinene co-treated with Ozone]] which results in decreased expression of DNM1L mRNA (PMID 32699268)
- [Acrolein co-treated with methacrylaldehyde co-treated with alpha-pinene co-treated with Ozone] results in decreased expression of and results in increased oxidation of DNM2 mRNA (PMID 32699268)
- [Air Pollutants results in increased abundance of [Acrolein co-treated with methacrylaldehyde co-treated with alpha-pinene co-treated with Ozone]] which results in decreased expression of and results in increased oxidation of DNM2 mRNA (PMID 32699268)
- [Acrolein co-treated with methacrylaldehyde co-treated with alpha-pinene co-treated with Ozone] results in decreased expression of and results in increased oxidation of DNPEP mRNA (PMID 32699268)
- [Air Pollutants results in increased abundance of [Acrolein co-treated with methacrylaldehyde co-treated with alpha-pinene co-treated with Ozone]] which results in decreased expression of and results in increased oxidation of DNPEP mRNA (PMID 32699268)
- [Acrolein co-treated with methacrylaldehyde co-treated with alpha-pinene co-treated with Ozone] results in increased oxidation of DOCK4 mRNA (PMID 32699268)
- [Air Pollutants results in increased abundance of [Acrolein co-treated with methacrylaldehyde co-treated with alpha-pinene co-treated with Ozone]] which results in increased oxidation of DOCK4 mRNA (PMID 32699268)
- [Acrolein co-treated with methacrylaldehyde co-treated with alpha-pinene co-treated with Ozone] results in increased oxidation of DOCK9 mRNA (PMID 32699268)
- [Air Pollutants results in increased abundance of [Acrolein co-treated with methacrylaldehyde co-treated with alpha-pinene co-treated with Ozone]] which results in increased oxidation of DOCK9 mRNA (PMID 32699268)
- [Acrolein co-treated with methacrylaldehyde co-treated with alpha-pinene co-treated with Ozone] results in decreased expression of DOP1A mRNA (PMID 32699268)
- [Air Pollutants results in increased abundance of [Acrolein co-treated with methacrylaldehyde co-treated with alpha-pinene co-treated with Ozone]] which results in decreased expression of DOP1A mRNA (PMID 32699268)
- [Acrolein co-treated with methacrylaldehyde co-treated with alpha-pinene co-treated with Ozone] results in increased expression of DPF2 mRNA (PMID 32699268)
- [Air Pollutants results in increased abundance of [Acrolein co-treated with methacrylaldehyde co-treated with alpha-pinene co-treated with Ozone]] which results in increased expression of DPF2 mRNA (PMID 32699268)
- [Acrolein co-treated with methacrylaldehyde co-treated with alpha-pinene co-treated with Ozone] results in increased oxidation of DPH2 mRNA (PMID 32699268)
- [Air Pollutants results in increased abundance of [Acrolein co-treated with methacrylaldehyde co-treated with alpha-pinene co-treated with Ozone]] which results in increased oxidation of DPH2 mRNA (PMID 32699268)
- [Acrolein co-treated with methacrylaldehyde co-treated with alpha-pinene co-treated with Ozone] results in decreased expression of DPP8 mRNA (PMID 32699268)
- [Air Pollutants results in increased abundance of [Acrolein co-treated with methacrylaldehyde co-treated with alpha-pinene co-treated with Ozone]] which results in decreased expression of DPP8 mRNA (PMID 32699268)
- [Acrolein co-treated with methacrylaldehyde co-treated with alpha-pinene co-treated with Ozone] results in increased expression of DPP9 mRNA (PMID 32699268)
- [Air Pollutants results in increased abundance of [Acrolein co-treated with methacrylaldehyde co-treated with alpha-pinene co-treated with Ozone]] which results in increased expression of DPP9 mRNA (PMID 32699268)
- [Acrolein co-treated with methacrylaldehyde co-treated with alpha-pinene co-treated with Ozone] results in decreased expression of DRC11 mRNA (PMID 32699268)
- [Air Pollutants results in increased abundance of [Acrolein co-treated with methacrylaldehyde co-treated with alpha-pinene co-treated with Ozone]] which results in decreased expression of DRC11 mRNA (PMID 32699268)
- [Acrolein co-treated with methacrylaldehyde co-treated with alpha-pinene co-treated with Ozone] results in increased oxidation of DROSHA mRNA (PMID 32699268)
- [Air Pollutants results in increased abundance of [Acrolein co-treated with methacrylaldehyde co-treated with alpha-pinene co-treated with Ozone]] which results in increased oxidation of DROSHA mRNA (PMID 32699268)
- [Acrolein co-treated with methacrylaldehyde co-treated with alpha-pinene co-treated with Ozone] affects the expression of DSN1 mRNA (PMID 32699268)
- [Air Pollutants results in increased abundance of [Acrolein co-treated with methacrylaldehyde co-treated with alpha-pinene co-treated with Ozone]] which affects the expression of DSN1 mRNA (PMID 32699268)
- [Acrolein co-treated with methacrylaldehyde co-treated with alpha-pinene co-treated with Ozone] results in decreased expression of DST mRNA (PMID 32699268)
- [Air Pollutants results in increased abundance of [Acrolein co-treated with methacrylaldehyde co-treated with alpha-pinene co-treated with Ozone]] which results in decreased expression of DST mRNA (PMID 32699268)
- [Acrolein co-treated with methacrylaldehyde co-treated with alpha-pinene co-treated with Ozone] results in increased oxidation of DTNB mRNA (PMID 32699268)
- [Air Pollutants results in increased abundance of [Acrolein co-treated with methacrylaldehyde co-treated with alpha-pinene co-treated with Ozone]] which results in increased oxidation of DTNB mRNA (PMID 32699268)
- [Acrolein co-treated with methacrylaldehyde co-treated with alpha-pinene co-treated with Ozone] results in decreased expression of DTWD1 mRNA (PMID 32699268)
- [Air Pollutants results in increased abundance of [Acrolein co-treated with methacrylaldehyde co-treated with alpha-pinene co-treated with Ozone]] which results in decreased expression of DTWD1 mRNA (PMID 32699268)
- [Acrolein co-treated with methacrylaldehyde co-treated with alpha-pinene co-treated with Ozone] results in increased oxidation of DUS2 mRNA (PMID 32699268)
- [Air Pollutants results in increased abundance of [Acrolein co-treated with methacrylaldehyde co-treated with alpha-pinene co-treated with Ozone]] which results in increased oxidation of DUS2 mRNA (PMID 32699268)
- [Acrolein co-treated with methacrylaldehyde co-treated with alpha-pinene co-treated with Ozone] results in decreased expression of DUS4L mRNA (PMID 32699268)
- [Air Pollutants results in increased abundance of [Acrolein co-treated with methacrylaldehyde co-treated with alpha-pinene co-treated with Ozone]] which results in decreased expression of DUS4L mRNA (PMID 32699268)
- [Acrolein co-treated with methacrylaldehyde co-treated with alpha-pinene co-treated with Ozone] results in decreased expression of DUSP2 mRNA (PMID 32699268)
- [Air Pollutants results in increased abundance of [Acrolein co-treated with methacrylaldehyde co-treated with alpha-pinene co-treated with Ozone]] which results in decreased expression of DUSP2 mRNA (PMID 32699268)
- [Acrolein co-treated with methacrylaldehyde co-treated with alpha-pinene co-treated with Ozone] results in decreased expression of DUSP7 mRNA (PMID 32699268)
